Set: CITRULLINE_BIOSYNTHESIS
Species: Arabidopsis thaliana
Database: PlantGSEA
Description: citrulline biosynthesis
Collection: other

Genes (9):
PDX2, ARGAH1, ERD5, P5CS2, OTC, ARGAH2, AT5G38710, P5CS1, DELTA-OAT
